A glycan

## Properties
  Mass: 951.9
  Composition: (Gal)2 (GalNAc)1 (GlcNAc)2

The glycan described above: (Gal)2 (GalNAc)1 (GlcNAc)2
KEGG glycan G00801
